beta-1,4-galactosyltransferase 1
KEGG ortholog K07966
Symbol: B4GALT1
EC: 2.4.1.22, 2.4.1.90, 2.4.1.38, 2.4.1.-

[Reactions catalysed]
UDP-alpha-D-galactose + D-Glucose <=> UDP + Lactose (R00503)
UDP-D-galactose + Lc3Cer <=> UDP + Paragloboside (R05977)
2 UDP-D-galactose + Core fucose <=> 2 UDP + G00017 (R05989)
UDP-D-galactose + nLc5Cer <=> UDP + nLc6Cer (R06033)
UDP-D-galactose + D-Glucose <=> Lactose + UDP (R06067)
UDP-D-galactose + G00025 <=> UDP + G11136 (R07617)
UDP-D-galactose + G13053 <=> UDP + G13054 (R09299)

[Pathways]
Galactose metabolism (map00052)
N-Glycan biosynthesis (map00510)
Various types of N-glycan biosynthesis (map00513)
Other types of O-glycan biosynthesis (map00514)
Mannose type O-glycan biosynthesis (map00515)
Glycosaminoglycan biosynthesis - keratan sulfate (map00533)
Glycosphingolipid biosynthesis - lacto and neolacto series (map00601)
Metabolic pathways (map01100)

[Modules]
Glycosphingolipid biosynthesis, neolacto-series, LacCer => nLc4Cer (M00071)
N-glycan biosynthesis, complex type (M00075)

[Diseases]
Congenital disorders of glycosylation type II (H00119)

[Functional classification]
KEGG Orthology (KO) > Brite Hierarchies > Protein families: metabolism > Glycosyltransferases
KEGG Orthology (KO) > Brite Hierarchies > Protein families: genetic information processing > Membrane trafficking
KEGG Orthology (KO) > Brite Hierarchies > Protein families: signaling and cellular processes > Exosome
Enzymes > 2. Transferases > 2.4  Glycosyltransferases > 2.4.1  Hexosyltransferases > 2.4.1.22  lactose synthase
Enzymes > 2. Transferases > 2.4  Glycosyltransferases > 2.4.1  Hexosyltransferases > 2.4.1.38  beta-N-acetylglucosaminylglycopeptide beta-1,4-galactosyltransferase
Enzymes > 2. Transferases > 2.4  Glycosyltransferases > 2.4.1  Hexosyltransferases > 2.4.1.90  N-acetyllactosamine synthase
Glycosyltransferases > Glycan extension > Type 2 chain/Poly-N-acetyllactosamine
Membrane trafficking > Exocytosis > Calcium ion-dependent exocytosis > Acrosomal exocytosis proteins
Exosome > Exosomal proteins > Exosomal proteins of breast milk
Glycosyltransferase reactions [br08203.html] > Galactosyltransferase reactions

[Genes in model organisms]
Homo sapiens (human): B4GALT1
Mus musculus (house mouse): B4galt1
Rattus norvegicus (rat): B4galt1
Danio rerio (zebrafish): b4galt1, b4galt1l

[Cross-references]
GO: 0004461 0003945 0003831
CAZy: GT7

[References]
Appert HE et al. Isolation of galactosyltransferase from human milk and the determination of its N-terminal amino acid sequence. Biochem Biophys Res Commun 138:224-9 (1986) PMID:3091013
Masri KA et al. Identification of the full-length coding sequence for human galactosyltransferase (beta-N-acetylglucosaminide: beta 1,4-galactosyltransferase). Biochem Biophys Res Commun 157:657-63 (1988) PMID:3144273
